Biosynthesis of the carrier lipid undecaprenylphosphate

Organism: Bacillus subtilis 168
Source: SubtiWiki functional category

Genes and their functions:
- bcrC (BSU_36530): cell wall synthesis, resistance to bacitracin and oxidative stress
   product: undecaprenyl pyrophosphate phosphatase
   EC: 3.6.1.27
   reaction: undecaprenyl pyrophosphate - undecaprenyl phosphate; di-trans,octa-cis-undecaprenyl diphosphate + H2O => di-trans,octa-cis-undecaprenyl phosphate + H+ + phosphate (according to UniProt)
   effectors: inhibited by heptaprenyl pyrophosphate which accumulates in a ytpB mutant [PMID 24806199]
   localization: cell membrane (according to Swiss-Prot)
- uppS (BSU_16530): cell wall biosynthesis
   product: undecaprenyl pyrophosphate synthetase
   EC: 2.5.1.31
   reaction: catalyzes eight consecutive condensation reactions of isopentenyl pyrophosphate (IPP) with farnesyl pyrophosphate (FPP) to form undecaprenyl pyrophosphate
   essential: yes

Parent categories: Cellular processes > Cell envelope and cell division > Cell wall synthesis
